MNXR171999: reaction in the MetaNetX namespace

Reaction: beta-casomorphin-7 (MNXM1094941) + H2O (WATER) = beta-casomorphin-6 (MNXM1094942) + L-isoleucine (MNXM728337)
Mass and charge balanced.

The same reaction in each source database:
- Rhea 63568: beta-casomorphin-7 + H2O = beta-casomorphin-6 + L-isoleucine
